NUB1 (Homo sapiens): relations recorded in Comparative Toxicogenomics Database
Gene-to-gene relations here were derived automatically, often by joining two papers through a shared chemical. They need not mean that one gene acts on the other.

NUB1 has its expression controlled by IFNA1 [PMID 20370541]; IFNA13 [PMID 20370541].
NUB1 has its state changed by OGA.
NUB1 is affected by 1,10-phenanthroline [PMID 19502547]; 5-aza-2'-deoxycytidine [PMID 23300844]; Arsenic [PMID 25304211]; CGP 52608 [PMID 28238834]; acrolein [PMID 32699268]; all-trans-retinoic acid [PMID 21934132]; alpha-pinene [PMID 32699268]; avobenzone [PMID 31016361]; bisphenol A [PMID 31601247]; bortezomib [PMID 20977926]; cisplatin [PMID 23300844]; copper(II) sulfate [PMID 19549813]; cyclosporin A [PMID 27989131]; diethylstilbestrol [PMID 36621641]; enzyme inhibitor [PMID 23301498]; formaldehyde [PMID 23649840]; ketoconazole [PMID 36621641]; nickel atom [PMID 24768652, 25583101]; nickel sulfate [PMID 16780908]; ozone [PMID 32699268]; paracetamol [PMID 21420995]; sodium arsenite [PMID 28595984]; thimerosal [PMID 27188386]; trichostatin A [PMID 28542535]; volatile organic compound [PMID 32699268].
NUB1 is affected by vorinostat [PMID 27188386]; zidovudine [PMID 20370541].
NUB1 is in a complex with RORA.